Data on one enzyme class from the literature (BRENDA) (part 7 of 7)
Reaction: Hydrolysis of proteins with broad specificity for peptide bonds, but preference for an amino acid bearing a large hydrophobic side chain at the P2 position. Does not accept Val in P1'

Temperature Stability [°C]:
- 80 stable up to; Carica papaya [Menard 1998]

Enzyme: EC 3.4.22.2: papain.
Names used:
- CpXCP5; Carica papaya [Liu 2018]
- papain; Carica papaya [Cornell 2009, Diaz-Mochon 2009, Xue 2009, Su 2009, Redzynia 2009, Choudhury 2009, Homaei 2014, Kim 2012, Uygun 2012, Fan 2012, Chalabi 2014, Wei 2013, Rudakova 2014, Mohr 2013, Esti 2013, Alpay 2015, Richau 2012]
- papain-like cysteine protease; Carica papaya [Richau 2012]
- papain-like protease; Alphacoronavirus [Chou 2012]
- papaya proteinase 1; Carica papaya [Gutierrez-Gonzalez 2006]
- Papaya proteinase I (UniProt); Carica papaya [Liu 2018]
- PLCP; Carica papaya [Richau 2012]
- PLpro; Alphacoronavirus [Chou 2012]
- PPI; Carica papaya [Gutierrez-Gonzalez 2006]

References:
[Menard 1998] Menard, R.; Storer, A.C. Papain (1998), Handbook of proteolytic enzymes (Barrett, A. J. , Rawlings, N. D. , Woessner, J. F. , eds. ) Academic Press, , 555-557.
[Gutierrez-Gonzalez 2006] Gutierrez-Gonzalez, L.H.; Rojo-Dominguez, A.; Cabrera-Gonzalez, N.E.; Perez-Montfort, R.; Padilla-Zuniga, A.J. Loosely packed papain prosegment displays inhibitory activity (2006), Arch. Biochem. Biophys., 446, 151-160.
[Cornell 2009] Cornell, H.J.; Doherty, W.; Stelmasiak, T. Papaya latex enzymes capable of detoxification of gliadin (2009), Amino Acids, 38, 155-165.
[Diaz-Mochon 2009] Diaz-Mochon, J.J.; Planonth, S.; Bradley, M. From 10,000 to 1: Selective synthesis and enzymatic evaluation of fluorescence resonance energy transfer peptides as specific substrates for chymopapain (2009), Anal. Biochem., 384, 101-105.
[Xue 2009] Xue, Y.; Nie, H.; Zhu, L.; Li, S.; Zhang, H. Immobilization of Modified Papain with Anhydride Groups on Activated Cotton Fabric (2009), Appl. Biochem. Biotechnol., 160, 109-121.
[Su 2009] Su, S.N.; Nie, H.L.; Zhu, L.M.; Chen, T.X. Optimization of adsorption conditions of papain on dye affinity membrane using response surface methodology (2009), Biores. Technol., 100, 2336-2340.
[Redzynia 2009] Redzynia, I.; Ljunggren, A.; Bujacz, A.; Abrahamson, M.; Jaskolski, M.; Bujacz, G. Crystal structure of the parasite inhibitor chagasin in complex with papain allows identification of structural requirements for broad reactivity and specificity determinants for target proteases (2009), FEBS J., 276, 793-806.
[Choudhury 2009] Choudhury, D.; Roy, S.; Chakrabarti, C.; Biswas, S.; Dattagupta, J.K. Production and recovery of recombinant propapain with high yield (2009), Phytochemistry, 70, 465-472.
[Homaei 2014] Homaei, A.; Barkheh, H.; Sariri, R.; Stevanato, R. Immobilized papain on gold nanorods as heterogeneous biocatalysts (2014), Amino Acids, 46, 1649-1657.
[Kim 2012] Kim, C.J.; Lee, D.I.; Lee, C.H.; Ahn, I.S. A dityrosine-based substrate for a protease assay: application for the selective assessment of papain and chymopapain activity (2012), Anal. Chim. Acta, 723, 101-107.
[Uygun 2012] Uygun, D.A.; Akduman, B.; Uygun, M.; Akgoel, S.; Denizli, A. Purification of papain using reactive green 5 attached supermacroporous monolithic cryogel (2012), Appl. Biochem. Biotechnol., 167, 552-563.
[Fan 2012] Fan, Y.; Yan, J.; Zhang, S.; Li, J.; Chen, D.; Duan, P. Fluorescence spectroscopic analysis of the interaction of papain with ionic liquids (2012), Appl. Biochem. Biotechnol., 168, 592-603.
[Chalabi 2014] Chalabi, M.; Khademi, F.; Yarani, R.; Mostafaie, A. Proteolytic activities of kiwifruit actinidin (Actinidia deliciosa cv. Hayward) on different fibrous and globular proteins: a comparative study of actinidin with papain (2014), Appl. Biochem. Biotechnol., 172, 4025-4037.
[Chou 2012] Chou, Y.W.; Cheng, S.C.; Lai, H.Y.; Chou, C.Y. Differential domain structure stability of the severe acute respiratory syndrome coronavirus papain-like protease (2012), Arch. Biochem. Biophys., 520, 74-80.
[Wei 2013] Wei, D.; Huang, X.; Liu, J.; Tang, M.; Zhan, C.G. Reaction pathway and free energy profile for papain-catalyzed hydrolysis of N-acetyl-Phe-Gly 4-nitroanilide (2013), Biochemistry, 52, 5145-5154.
[Rudakova 2014] Rudakova, A.S.; Rudakov, S.V.; Kakhovskaya, I.A.; Shutov, A.D. 11S Storage globulin from pumpkin seeds: regularities of proteolysis by papain (2014), Biochemistry, 79, 820-825.
[Mohr 2013] Mohr, T.; Desser, L. Plant proteolytic enzyme papain abrogates angiogenic activation of human umbilical vein endothelial cells (HUVEC) in vitro (2013), BMC Complement. Altern. Med., 13, 231.
[Esti 2013] Esti, M.; Benucci, I.; Lombardelli, C.; Liburdi, K.; Garzillo, A. Papain from papaya (Carica papaya L.) fruit and latex: Preliminary characterization in alcoholic-acidic buffer for wine application (2013), Food Bioprod. Process., 91, 595-598.
[Alpay 2015] Alpay, P.; Uygun, D. Usage of immobilized papain for enzymatic hydrolysis of proteins (2015), J. Mol. Catal. B, 111, 56-63.
[Richau 2012] Richau, K.H.; Kaschani, F.; Verdoes, M.; Pansuriya, T.C.; Niessen, S.; Stueber, K.; Colby, T.; Overkleeft, H.S.; Bogyo, M.; Van der Hoorn, R.A. Subclassification and biochemical analysis of plant papain-like cysteine proteases displays subfamily-specific characteristics (2012), Plant Physiol., 158, 1583-1599.
[Liu 2018] Liu, J.; Sharma, A.; Niewiara, M.; Singh, R.; Ming, R.; Yu, Q. Papain-like cysteine proteases in Carica papaya lineage-specific gene duplication and expansion (2018), BMC Genomics, 19, 26 .